# UDP-N-acetyl-alpha-D-mannosamine:N-acetyl-alpha-D-glucosaminyldiphospho-ditrans,octacis-undecaprenol 4-beta-N-acetylmannosaminyltransferase (configuration-inverting)
KEGG reaction R05566

Equation:
UDP-N-acetyl-D-mannosamine + N-Acetyl-D-glucosaminyldiphosphoundecaprenol <=> UDP + N-Acetyl-beta-D-mannosaminyl-1,4-N-acetyl-D-glucosaminyldiphosphoundecaprenol

Compounds:
UDP (C00015, C9H14N2O12P2)
UDP-N-acetyl-D-mannosamine (C01170, C17H27N3O17P2)
N-Acetyl-D-glucosaminyldiphosphoundecaprenol (C01289, C63H105NO12P2)
N-Acetyl-beta-D-mannosaminyl-1,4-N-acetyl-D-glucosaminyldiphosphoundecaprenol (C04881, C71H118N2O17P2)

Substrate-product pairs:
UDP / UDP-N-acetyl-D-mannosamine (RC00005)
N-Acetyl-D-glucosaminyldiphosphoundecaprenol / N-Acetyl-beta-D-mannosaminyl-1,4-N-acetyl-D-glucosaminyldiphosphoundecaprenol (RC00049)

Enzymes:
N-acetylglucosaminyldiphosphoundecaprenol N-acetyl-beta-D-mannosaminyltransferase (EC 2.4.1.187)

Orthologs:
N-acetylglucosaminyldiphosphoundecaprenol N-acetyl-beta-D-mannosaminyltransferase (tagA, tarA, K05946)

Comment:
Same as: R06129

Cross-references:
RHEA: 16056
